EXOC3-AS1 (chromosome 5 open reading frame 55)
Signalling relations curated in SPIKE. Organism: Homo sapiens.

- Interacts with: TRAF2 (Y2H) [PMID 16189514]; TRIP6 (Y2H) [PMID 16189514]